A biochemical reaction

Equation:
Acetyl-CoA + Cysteamine <=> CoA + S-Acetylthioethanolamine

Compounds:
- CoA (C00010, C21H36N7O16P3S)
- Acetyl-CoA (C00024, C23H38N7O17P3S)
- Cysteamine (C01678, C2H7NS)
- S-Acetylthioethanolamine (C03537, C4H9NOS)

Substrate-product pairs:
- CoA / Acetyl-CoA (RC00004)
- Cysteamine / S-Acetylthioethanolamine (RC00004)

This reaction is acetyl-CoA:thioethanolamine S-acetyltransferase.
KEGG reaction R03668

Enzymes:
- thioethanolamine S-acetyltransferase (EC 2.3.1.11)

Cross-references:
- RHEA: 23283
